# CTNNB1 (catenin beta 1)

Organism: Homo sapiens
Source: PhosphoSitePlus regulatory sites

Modified sites with a known effect (43):
- K19 acetylation: MAMEPDRkAAVSHWQ | function: protein stabilization; intracellular localization | process: carcinogenesis, inhibited; cell motility, induced; transcription, induced | PMID 18987336
- K19 ubiquitylation: MAMEPDRkAAVSHWQ | function: protein degradation | process: carcinogenesis, inhibited; cell growth, inhibited; transcription, inhibited | note: K19 is primary site of ubquitination ; when both sites are mutated induces TCF transcription and transformation | PMID 16849322
- S29 phosphorylation: VSHWQQQsYLDSGIH | function: protein degradation | process: cell motility, altered | protein binding: CTNNA1 (induced) | PMID 12432063
- S33 phosphorylation: QQQSYLDsGIHSGAT | function: protein degradation; protein stabilization; molecular association, regulation; ubiquitination; intracellular localization; activity, inhibited; neddylation | process: cell cycle regulation; carcinogenesis, induced; carcinogenesis, inhibited; apoptosis, induced; cell growth, inhibited; transcription, induced; cell motility, inhibited; signaling pathway regulation; transcription, altered; cell adhesion, altered; cytoskeletal reorganization; transcription, inhibited; cell growth, altered | protein binding: CBLL1 (induced); TRAF2 (disrupted) | PMID 11751573; 12000790; 12027456; 15829978; 17018282; 17306568; 18573912; 19060929; 19061640; 19667122; 20300119; 20419129; 22025562; 22234184; 31911618; 32041324; 32046730; 32571331; 33651074; 33832512; 34117362; 34290402; 34326276; 34749529; 35064015; 35065073; 35108540; 35320710; 35347116; 36575468; 36941998; 37369481; 37400529; 38519641
- S37 phosphorylation: YLDSGIHsGATTTAP | function: protein degradation; protein stabilization; molecular association, regulation; ubiquitination; intracellular localization; activity, inhibited; neddylation | process: cell cycle regulation; carcinogenesis, induced; carcinogenesis, inhibited; apoptosis, induced; cell growth, inhibited; transcription, induced; cell motility, inhibited; signaling pathway regulation; transcription, altered; cell adhesion, altered; cytoskeletal reorganization; transcription, inhibited; cell growth, altered | protein binding: CBLL1 (induced); TRAF2 (disrupted) | PMID 12000790; 12027456; 15829978; 17008323; 17018282; 19060929; 19061640; 19667122; 20300119; 20419129; 22025562; 22234184; 26908451; 31911618; 32041324; 32046730; 32210470; 32571331; 33651074; 33832512; 34117362; 34290402; 34326276; 34749529; 35064015; 35065073; 35108540; 35320710; 35347116; 36575468; 36941998; 37369481; 37400529; 38519641; 9312064
- T41 phosphorylation: GIHSGATtTAPSLSG | function: protein degradation; protein stabilization; molecular association, regulation; ubiquitination; intracellular localization; activity, inhibited; neddylation | process: cell cycle regulation; carcinogenesis, induced; carcinogenesis, inhibited; apoptosis, induced; cell growth, inhibited; transcription, induced; cell motility, inhibited; signaling pathway regulation; transcription, altered; cell adhesion, altered; cytoskeletal reorganization; transcription, inhibited; cell growth, altered | protein binding: CBLL1 (induced); TRAF2 (disrupted) | PMID 12000790; 17018282; 19060929; 19667122; 20300119; 20419129; 22025562; 32041324; 32046730; 32210470; 32571331; 33651074; 33832512; 34117362; 34290402; 34326276; 34749529; 35064015; 35065073; 35108540; 35320710; 35347116; 35879396; 36575468; 36941998; 37369481; 37400529; 38519641
- S45 phosphorylation: GATTTAPsLSGKGNP | function: protein degradation; protein stabilization; molecular association, regulation; activity, inhibited; phosphorylation; ubiquitination; intracellular localization; neddylation | process: cell cycle regulation; carcinogenesis, induced; carcinogenesis, altered; carcinogenesis, inhibited; cell growth, inhibited; transcription, induced; signaling pathway regulation; cell differentiation, induced; cell motility, altered; cell adhesion, altered; transcription, inhibited | protein binding: CBLL1 (induced); axin 1 (induced); TRAF2 (disrupted); CDH1 (induced); RNF4 (induced) | PMID 11955436; 12000790; 16618120; 18356165; 19244247; 20419129; 25660024; 27653698; 31462704; 31933784; 32021251; 32041324; 32046730; 33832512; 34117362; 34657130; 35108540; 35320710; 35358275; 35879396; 36808719
- K49 ubiquitylation: TAPSLSGkGNPEEED | function: protein degradation | process: carcinogenesis, inhibited; cell growth, inhibited; transcription, inhibited | note: K19 is primary site of ubquitination ; when both sites are mutated induces TCF transcription and transformation | PMID 16849322
- K49 acetylation: TAPSLSGkGNPEEED | function: acetylation; molecular association, regulation; protein stabilization; ubiquitination; intracellular localization; phosphorylation | process: carcinogenesis, induced; carcinogenesis, inhibited; cell motility, induced; transcription, induced; cell differentiation, induced; cell growth, induced; apoptosis, inhibited; transcription, inhibited | protein binding: LEF-1 (induced); HDAC7 (induced); Bcl-3 (induced) | note: higher intracellular pH leads to activation of mesodermal transcriptional WNT targets; HDAC7 expresssion promotes ?-catenin nuclear import, Wnt pathway target gene protein expression were downregulated; CK1d/CK1?/beta-catenin/Tip60 complexes are in colon cancer cells,  treatment with CK1 or Tip60 inhibitors downregulate the level of beta-catenin acetylation and inhibit viability and proliferation of colon cancer cells, transcription of Wnt target genes ; high level of Ac-K49 beta-catenin to promote Wnt/?-catenin activity; promotes nuclear translocation, inhibits phosphorylation and ubiquitination | PMID 18356165; 18987336; 21952047; 23727580; 25546293; 26477307; 28329675; 30691485; 31930681; 32355204; 32581357; 35277183; 35494070
- K49 methylation: TAPSLSGkGNPEEED | function: molecular association, regulation; methylation; intracellular localization | process: transcription, induced | protein binding: POLR2A (induced); HNF1A (induced) | PMID 37670785
- K49 trimethylation: TAPSLSGkGNPEEED | function: molecular association, regulation | process: cell differentiation, induced; transcription, inhibited | protein binding: SUZ12 (induced); CDH1 (induced); JARID2 (induced) | PMID 28329675
- S60 phosphorylation: EEEDVDTsQVLYEWE | function: molecular association, regulation | process: cell cycle regulation | protein binding: ECT2 (induced) | PMID 34585824
- Y86 phosphorylation: VADIDGQyAMTRAQR | function: protein stabilization; molecular association, regulation; ubiquitination; intracellular localization | process: carcinogenesis, induced; cell growth, induced; transcription, induced; transcription, altered; cell growth, altered | protein binding: TCF4 (induced); TBN (induced); axin 1 (disrupted) | note: inhibits ubiquitination | PMID 17318191; 20840866; 35697802
- T102 phosphorylation: RAAMFPEtLDEGMQI | function: protein degradation | process: cell motility, altered | protein binding: CTNNA1 (induced) | PMID 12432063
- S111 phosphorylation: DEGMQIPsTQFDAAH | function: molecular association, regulation | process: transcription, induced; signaling pathway regulation | other binding: DNA (induced) | note: regulates the Wnt signaling pathway | PMID 38041178
- T112 phosphorylation: EGMQIPStQFDAAHP | function: protein degradation; molecular association, regulation; intracellular localization | process: cell growth, inhibited; cell motility, altered; transcription, induced; cell motility, inhibited; signaling pathway regulation | protein binding: CTNNA1 (induced) | other binding: DNA (induced) | note: regulates the Wnt signaling pathway | PMID 12432063; 19141652; 38041178
- T120 phosphorylation: QFDAAHPtNVQRLAE | function: protein degradation; molecular association, regulation; intracellular localization | process: cell growth, inhibited; transcription, induced; cell motility, inhibited; transcription, altered; transcription, inhibited | protein binding: CTNNA1 (induced) | note: cytoplasmic  localization, PrKD1 promoter activity, lower AR transcriptional activity | PMID 19141652; 22511927; 24240237; 29108267
- K133 monomethylation: AEPSQMLkHAVVNLI | function: molecular association, regulation; intracellular localization | process: carcinogenesis, induced; cell growth, induced; transcription, induced; signaling pathway regulation | protein binding: FOXM1 (induced); CTNNA1 (disrupted) | note: WNT/Beta-Catenin/TCF pathway | PMID 28915556
- Y142 phosphorylation: AVVNLINyQDDAELA | function: protein degradation; molecular association, regulation; intracellular localization | process: carcinogenesis, induced; cell motility, induced; cell growth, induced; apoptosis, inhibited; transcription, induced; cytoskeletal reorganization; signaling pathway regulation | protein binding: Bcl-9L (induced); CTNNA1 (disrupted); CTNNA1 (induced) | PMID 15371335; 22558232; 24240237; 30747223; 34227224; 38491522
- K170 neddylation: EDQVVVNkAAVMVHQ | function: intracellular localization | process: apoptosis, induced | PMID 33020269
- S179 phosphorylation: AVMVHQLsKKEASRH | function: molecular association, regulation | protein binding: CEACAM1 (induced) | PMID 34656562
- S184 phosphorylation: QLSKKEAsRHAIMRS | function: protein stabilization; molecular association, regulation; intracellular localization; phosphorylation | process: carcinogenesis, induced; transcription, induced; signaling pathway regulation | protein binding: GSK3B (disrupted); BTRC (disrupted); CK1A (disrupted) | note: inhibits phosphorylation at Thr41 and Ser45 and ubiquitination, induces ?-catenin downstream signaling | PMID 36808719
- S191 phosphorylation: SRHAIMRsPQMVSAI | function: protein stabilization; molecular association, regulation; intracellular localization; protein conformation | process: transcription, induced | protein binding: PIN1 (induced) | note: nuclear retention | PMID 26740630
- K233 neddylation: EGLLAIFkSGGIPAL | function: intracellular localization | process: apoptosis, induced | PMID 33020269
- S246 phosphorylation: ALVKMLGsPVDSVLF | domain Arm | function: protein stabilization; molecular association, regulation; intracellular localization; protein conformation | process: transcription, induced | protein binding: PIN1 (induced) | note: nuclear retention | PMID 17009320; 26740630
- S311 phosphorylation: LAYGNQEsKLIILAS | function: protein stabilization; molecular association, regulation; intracellular localization | process: carcinogenesis, induced; cell motility, induced; cell growth, induced; transcription, altered; signaling pathway regulation | protein binding: TCF4 (effect not reported) | note: induces ?-catenin/AP-1/PLK1 signaling | PMID 36793862
- T332 phosphorylation: VNIMRTYtYEKLLWT | process: apoptosis, induced; transcription, inhibited | PMID 24117889
- Y333 phosphorylation: NIMRTYTyEKLLWTT | function: protein stabilization; molecular association, regulation; ubiquitination; intracellular localization | process: cell cycle regulation; carcinogenesis, induced; cell growth, induced; transcription, induced | protein binding: PKM (induced) | note: inhibits ubiquitination | PMID 22056988; 35697802
- K345 acetylation: WTTSRVLkVLSVCSS | function: activity, induced; molecular association, regulation | process: transcription, induced | protein binding: TCF4 (induced); LEF-1 (induced); AR (disrupted) | PMID 15060161; 26477307
- K354 acetylation: LSVCSSNkPAIVEAG | domain Arm | function: molecular association, regulation; intracellular localization | process: transcription, induced | protein binding: LEF-1 (induced) | PMID 23273980
- T393 phosphorylation: RNLSDAAtKQEGMEG | function: activity, induced; molecular association, regulation; protein stabilization; phosphorylation | process: transcription, induced; transcription, altered | protein binding: axin 1 (disrupted) | PMID 12700239; 19565571
- K394 ubiquitylation: NLSDAATkQEGMEGL | function: protein stabilization | process: transcription, induced | PMID 22705350
- T472 phosphorylation: ICALRHLtSRHQEAE | domain Arm | process: apoptosis, induced; transcription, inhibited | PMID 24117889
- Y489 phosphorylation: QNAVRLHyGLPVVVK | function: molecular association, regulation; intracellular localization | process: transcription, induced | protein binding: LEF-1 (induced); CDH2 (disrupted) | PMID 17618275; 32075752
- T551 phosphorylation: HQDTQRRtSMGGTQQ | function: protein stabilization | process: cell motility, induced; cell growth, induced | PMID 38136210
- S552 phosphorylation: QDTQRRTsMGGTQQQ | function: activity, induced; molecular association, regulation; protein stabilization; ubiquitination; intracellular localization; activity, inhibited | process: carcinogenesis, induced; carcinogenesis, altered; cell motility, induced; apoptosis, induced; transcription, induced; transcription, altered; signaling pathway regulation; cell growth, induced; apoptosis, inhibited; cell motility, altered; cytoskeletal reorganization; transcription, inhibited | protein binding: 14-3-3 zeta (induced); CEACAM1 (induced) | PMID 17287208; 20419129; 22094462; 24117889; 32195176; 32860047; 33605402; 33832512; 34656562; 34657130; 34749529; 35059735; 35697802; 35715860; 35986102; 36008464; 36114575; 36181792; 36348350; 36435833; 36928362; 38136210
- T556 phosphorylation: RRTSMGGtQQQFVEG | function: intracellular localization | process: transcription, inhibited; signaling pathway regulation | note: inhibits cGAS/STING mediated DNA-sensing signaling pathway | PMID 31801859
- S605 phosphorylation: LFVQLLYsPIENIQR | domain Arm | function: molecular association, regulation; protein stabilization; intracellular localization; protein conformation | process: cell growth, induced; transcription, induced | protein binding: PIN1 (induced) | note: nuclear retention | PMID 25961922; 26740630
- S646 phosphorylation: PLTELLHsRNEGVAT | function: intracellular localization | PMID 26187068
- Y654 phosphorylation: RNEGVATyAAAVLFR | function: activity, induced; protein stabilization; molecular association, regulation; intracellular localization | process: cell growth, induced; transcription, induced; cytoskeletal reorganization; signaling pathway regulation; transcription, altered; cell growth, altered | protein binding: LEF-1 (disrupted); TBN (induced); Src (induced); CDH1 (disrupted); SMAD2 (induced); HIF1A (induced); axin 1 (disrupted); CDH5 (disrupted); TCF4 (induced); Met (disrupted) | PMID 12740122; 16952352; 17318191; 19104148; 20840866; 21423209; 23246962; 29311227; 34227224; 36064958; 37496925
- Y670 phosphorylation: SEDKPQDyKKRLSVE | function: activity, induced; molecular association, regulation; intracellular localization | process: cell growth, induced; transcription, induced; cell growth, altered | protein binding: LEF-1 (disrupted); Met (disrupted); CDH1 (disrupted) | PMID 16952352; 21423209
- S675 phosphorylation: QDYKKRLsVELTSSL | function: activity, induced; molecular association, regulation; protein stabilization; intracellular localization | process: cell differentiation, altered; carcinogenesis, induced; cell motility, induced; cell growth, induced; transcription, induced; transcription, altered; signaling pathway regulation | protein binding: TCF4 (induced); HDAC1 (disrupted); p300 (induced); CDH1 (induced); BTRC (disrupted) | PMID 16199882; 16476742; 20419129; 21822311; 22173096; 27162341; 27484798; 33815677; 33832512; 33914026; 34262144; 34799729; 35131384; 36000549; 36626902; 37573506; 37760541; 38425293; 38446289
- S715 phosphorylation: GYRQDDPsYRSFHSG | function: protein degradation; molecular association, regulation | protein binding: TIF1G (induced) | note: TIF1G abolishes tumorigenesis | PMID 25639486

Protein type: Actin-binding; Cell adhesion; Motility/polarity/chemotaxis; Nuclear receptor co-regulator; Oncoprotein; Transcription factor
UniProt: P35222
